Compound: 5-Hydroxy-L-arginine
KEGG compound C20330
Also called: L-Hydroxyarginine; delta-Hydroxyarginine

Properties:
Formula: C6H14N4O3
Exact mass: 190.1066
Mol weight: 190.20

Reactions:
2-Oxoglutarate + L-Arginine + Oxygen <=> Succinate + CO2 + 5-Hydroxy-L-arginine (R10081, EC 1.14.20.7)
5-Hydroxy-L-arginine <=> Guanidine + L-Glutamate 5-semialdehyde (R10082, EC 1.14.20.7)

Cross-references:
PubChem: 163312068
ChEBI: 231336
